MNXR169356: reaction in the MetaNetX namespace

Reaction: NADH (MNXM10) + 2-trans-(+)-abscisic aldehyde (MNXM163156) + H(+) (MNXM1) = 2-trans,4-trans-xanthoxin (MNXM722817) + NAD(+) (MNXM8)
Mass and charge balanced.
Compounds:
- NADH (MNXM10; chebi:57945), C21H27N7O14P2, charge -2, SMILES NC(=O)C1=CN([C@@H]2O[C@H](COP(=O)([O-])OP(=O)([O-])OC[C@H]3O[C@@H](N4C=NC5=C4N=CN=C5N)[C@H](O)[C@@H]3O)[C@@H](O)[C@H]2O)C=CC1
- 2-trans-(+)-abscisic aldehyde (MNXM163156; chebi:91130), C15H20O3, charge 0, SMILES CC1=CC(=O)CC(C)(C)[C@@]1(O)/C=C/C(C)=C/C=O
- H(+) (MNXM1; mnx:PROTON), H, charge 1, SMILES [H+]
- 2-trans,4-trans-xanthoxin (MNXM722817; chebi:91126), C15H22O3, charge 0, SMILES CC(/C=C/[C@@]12O[C@]1(C)C[C@@H](O)CC2(C)C)=C\C=O
- NAD(+) (MNXM8; chebi:57540), C21H26N7O14P2, charge -1, SMILES NC(=O)C1=CC=C[N+]([C@@H]2O[C@H](COP(=O)([O-])OP(=O)([O-])OC[C@H]3O[C@@H](N4C=NC5=C4N=CN=C5N)[C@H](O)[C@@H]3O)[C@@H](O)[C@H]2O)=C1

The same reaction in each source database:
- Rhea 49312: 2-trans,4-trans-xanthoxin + NAD(+) = 2-trans-(+)-abscisic aldehyde + NADH + H(+)
